6alpha-hydroxy-28-norcastasterone (cpd39726) in ModelSEED biochemistry

formula C27H48O5, charge 0; SMILES CC(C)C[C@@H](O)[C@H](O)[C@@H](C)[C@H]1CC[C@H]2[C@@H]3C[C@H](O)[C@H]4C[C@H](O)[C@H](O)C[C@]4(C)[C@H]3CC[C@]12C; InChIKey OAYNXMLLFRHUSD-RRLWMNRQSA-N

ChEBI 188996

Formed in:
- O2 + 6-deoxo-28-norcastasterone + reduced [NADPH--hemoprotein reductase] <=> H2O + H+ + 6alpha-hydroxy-28-norcastasterone + oxidized [NADPH--hemoprotein reductase] (rxn56868)
Consumed in:
- O2 + 6alpha-hydroxy-28-norcastasterone + reduced [NADPH--hemoprotein reductase] <=> 2 H2O + H+ + 28-norcastasterone + oxidized [NADPH--hemoprotein reductase] (rxn56869)